Menaquinols (cpd27500) in ModelSEED biochemistry

formula C16H17O2R, charge 0; SMILES *C/C(C)=C/Cc1c(C)c(O)c2ccccc2c1O

Synonyms: MQH2

MetaCyc Menaquinols

Formed in:
- H2 + Menaquinones <=> Menaquinols (rxn17049, EC 1.12.5.1)
- Formate [inside] + 2 H+ [outside] + Menaquinones [outside] <=> CO2 [inside] + H+ [inside] + Menaquinols [outside] (rxn19717, EC 1.1.5.6)
- 2 H+ + 2 e- + Menaquinones <=> Menaquinols (rxn26157)
- 2 H+ [inside] + H2 [outside] + Menaquinones [inside] <=> 2 H+ [outside] + Menaquinols [inside] (rxn26158, EC 1.12.99.6)
- NADH + H+ + Menaquinones <=> NAD + Menaquinols (rxn26317, EC 1.6.5.-)
- ProtoporphyrinogenIX + 3 Menaquinones <=> Protoporphyrin + 3 Menaquinols (rxn26364, EC 1.3.5.3)
- S-Dihydroorotate + Menaquinones <=> Orotate + Menaquinols (rxn26430, EC 1.3.5.2)
- L-Malate + Menaquinones <=> Oxaloacetate + Menaquinols (rxn27006, EC 1.1.5.4)
- Menaquinones + DSBBPROT-MONOMER <=> Menaquinols + MONOMER0-4142 (rxn41921)
- H+ + Sulfite + H2S + Menaquinones <=> H2S2O3 + Menaquinols (rxn42407)
- S-Adenosyl-L-methionine + Demethylmenaquinols <=> S-Adenosyl-homocysteine + H+ + Menaquinols (rxn44172)
- H2O + Sulfite + Menaquinones <=> Sulfate + H+ + Menaquinols (rxn44357, EC 1.8.5.6)
- Glycerol-3-phosphate + Menaquinones <=> Glycerone-phosphate + Menaquinols (rxn44862)
- Formate [outside] + 2 H+ [inside] + Menaquinones [inside] <=> CO2 [outside] + H+ [outside] + Menaquinols [inside] (rxn46636)
- NADH [inside] + 5 H+ [inside] + Menaquinones [inside] <=> NAD [inside] + 4 H+ [outside] + Menaquinols [inside] (rxn47398)
- Menaquinones + a reduced QmoABC electron-transfer protein complex <=> Menaquinols + an oxidized QmoABC electron-transfer protein complex (rxn57630)
- Menaquinones + a reduced AprM electron-transfer protein <=> Menaquinols + an oxidized AprM electron-transfer protein (rxn57684)
- H2O [outside] + Methyl sulfide [outside] + Menaquinones [inside] <=> DMSO [outside] + Menaquinols [inside] (rxn58471)
- NADH [inside] + H+ [inside] + Na+ [inside] + Menaquinones [inside] <=> NAD [inside] + Na+ [outside] + Menaquinols [inside] (rxn58589)
- NADPH [inside] + H+ [inside] + Menaquinones [outside] <=> NADP [inside] + Menaquinols [outside] (rxn58621)
- NADH [inside] + H+ [inside] + Menaquinones [outside] <=> NAD [inside] + Menaquinols [outside] (rxn58635)
- S-Dihydroorotate [inside] + Menaquinones [outside] <=> Orotate [inside] + Menaquinols [outside] (rxn58668)
- H+ [inside] + H2 [outside] + Menaquinones [inside] <=> H+ [outside] + Menaquinols [inside] (rxn58713)
- Glycerol-3-phosphate [inside] + Menaquinones [outside] <=> Glycerone-phosphate [inside] + Menaquinols [outside] (rxn58801)
- 2 H+ [outside] + 2 e- [inside] + Menaquinones [inside] <=> Menaquinols [inside] (rxn59160)
- 2 H+ [inside] + 2 e- [outside] + Menaquinones [outside] <=> Menaquinols [outside] (rxn59208)
- NAD + 7 H+ + 2 Benzoyl-CoA + Menaquinones + 8 Reduced-ferredoxins <=> NADH + 2 Cyclohexa-1,5-dienecarbonyl-CoA + Menaquinols + 8 Oxidized-ferredoxins (rxn59960)
Consumed in:
- DMSO + Menaquinols <=> H2O + Methyl sulfide + Menaquinones (rxn19546, EC 1.8.5.3)
- Fumarate + Menaquinols <=> Succinate + Menaquinones (rxn20745, EC 1.3.5.4)
- 2 NO + Menaquinols <=> H2O + Nitrous oxide + Menaquinones (rxn22424, EC 1.7.5.2)
- O2 [inside] + 4 H+ [inside] + 2 Menaquinols [inside] <=> 2 H2O [inside] + 4 H+ [outside] + 2 Menaquinones [inside] (rxn22486, EC 1.10.3.12)
- H+ [outside] + Nitrate [inside] + Menaquinols [inside] <=> H2O [inside] + Nitrite [inside] + Menaquinones [inside] (rxn26054, EC 1.7.5.1)
- H+ + (CH3)3NO + Menaquinols <=> H2O + (CH3)3N + Menaquinones (rxn26269, EC 1.7.2.3)
- 2 Cytochromes-C-Oxidized + Menaquinols <=> 2 H+ + 2 Cytochromes-C-Reduced + Menaquinones (rxn40888, EC 7.1.1.h)
- H2O2 + Menaquinols <=> 2 H2O + Menaquinones (rxn44530)
- 3 H+ [inside] + Nitrate [inside] + Menaquinols [inside] <=> H2O [inside] + 2 H+ [outside] + Nitrite [inside] + Menaquinones [inside] (rxn45148)
- O2 [inside] + 8 H+ [inside] + 2 Menaquinols [inside] <=> 2 H2O [inside] + 8 H+ [outside] + 2 Menaquinones [inside] (rxn45859, EC 7.1.1.e)
- H+ + Nitrate + Menaquinols <=> H2O + Nitrite + Menaquinones (rxn45975)
- 2 Cytochromes-C-Oxidized [outside] + Menaquinols [inside] <=> 2 H+ [outside] + 2 Cytochromes-C-Reduced [outside] + Menaquinones [inside] (rxn57574)
- Menaquinols + 2 an oxidized type I cytochrome c3 <=> 2 H+ + Menaquinones + 2 a reduced type I cytochrome c3 (rxn57910)
- 2 H+ [inside] + Fumarate [inside] + Menaquinols [inside] <=> Succinate [inside] + 2 H+ [outside] + Menaquinones [inside] (rxn58562)
- H+ [inside] + Pyridine oxide [outside] + Menaquinols [inside] <=> H2O [outside] + H+ [outside] + Pyridine [outside] + Menaquinones [inside] (rxn58584)
- Fumarate [inside] + Menaquinols [outside] <=> Succinate [inside] + Menaquinones [outside] (rxn58610)
- H+ [inside] + Nitrate [outside] + Menaquinols [inside] <=> H2O [outside] + Nitrite [outside] + Menaquinones [inside] (rxn58682)
- H2O2 [outside] + Menaquinols [inside] <=> 2 H2O [outside] + Menaquinones [inside] (rxn58696)
- H+ [outside] + (CH3)3NO [outside] + Menaquinols [inside] <=> H2O [outside] + (CH3)3N [outside] + Menaquinones [inside] (rxn58775)
- Protoporphyrin [inside] + 3 Menaquinols [outside] <=> ProtoporphyrinogenIX [inside] + 3 Menaquinones [outside] (rxn58806)
- Acceptor + Menaquinols <=> Donor-H2 + Menaquinones (rxn60504)